hsa-miR-5701
Homo sapiens, miRTarBase

Content: experimentally tested microRNA to target interactions; genes are those of the organism named

Weak evidence from HITS-CLIP, PMID 19536157 (13):
- PDE1B (phosphodiesterase 1B)
- CDC27 (cell division cycle 27)
- ZNF766 (zinc finger protein 766)
- METTL8 (methyltransferase 8, tRNA N3-cytidine)
- NINJ1 (ninjurin 1)
- ST8SIA3 (ST8 alpha-N-acetyl-neuraminide alpha-2,8-sialyltransferase 3)
- ERBB3 (erb-b2 receptor tyrosine kinase 3)
- INF2 (inverted formin 2)
- KCNJ10 (potassium inwardly rectifying channel subfamily J member 10)
- ADAM22 (ADAM metallopeptidase domain 22)
- HEY2 (hes related family bHLH transcription factor with YRPW motif 2)
- SH2D1A (SH2 domain containing 1A)
- NRF1 (nuclear respiratory factor 1)

Weak evidence from HITS-CLIP, PMID 23313552 (2):
- MTRNR2L3 (MT-RNR2 like 3 (pseudogene))
- NR4A3 (nuclear receptor subfamily 4 group A member 3)

Weak evidence from HITS-CLIP, PMID 23824327 (12):
LIX1, TMEM79, ZNF417, SKI, PLSCR1, GOSR1, UBN2, DDO, KLHL3, NDUFS1, RUNX1T1, PIP4K2A

Weak evidence from PAR-CLIP, PMID 20371350 (10):
RAC3, SKIC3, TCERG1, ZBTB18, SKP2, ALKBH5, PTMA, GXYLT1, SMAD4, FOXK1

Weak evidence from PAR-CLIP, PMID 21572407 (12):
ATP5MK DICER1 GATA6 GIGYF1 GPR27 HOXD11 NUTF2 OSCAR PAICS PHF12 PURA RIMOC1

Weak evidence from PAR-CLIP, PMID 22012620 (6):
- CCSAP (centriole, cilia and spindle associated protein)
- DYRK2 (dual specificity tyrosine phosphorylation regulated kinase 2)
- SENP6 (SUMO specific peptidase 6)
- SLC7A7 (solute carrier family 7 member 7)
- TOP1MT (DNA topoisomerase I mitochondrial)
- ZNF326 (zinc finger protein 326)

Weak evidence from PAR-CLIP, PMID 22100165 (7):
EDAR, ERP44, GPHRA, GPHRB, METAP2, PRLR, SNAI2

Weak evidence from PAR-CLIP, PMID 23446348 (6):
MTRNR2L6, ONECUT2, PLRG1, ZNF711, CNIH1, SLC7A14

Weak evidence from PAR-CLIP, PMID 23592263 (5):
- CDKN1B (cyclin dependent kinase inhibitor 1B)
- G2E3 (G2/M-phase specific E3 ubiquitin protein ligase)
- GADD45A (growth arrest and DNA damage inducible alpha)
- MAT2A (methionine adenosyltransferase 2A)
- PSMA1 (proteasome 20S subunit alpha 1)

Weak evidence from PAR-CLIP, PMID 27292025 (1):
- POGK (pogo transposable element derived with KRAB domain)
